Relations of Homo sapiens RPL18AP6 in Comparative Toxicogenomics Database, through Pathway Commons

RPL18AP6 is affected by chloropicrin [PMID 26352163, 28476498]; temozolomide [PMID 31758290].